Organism: Pyrenophora tritici-repentis (strain Pt-1C-BFP) (Wheat tan spot fungus) (Drechslera tritici-repentis)

Member: Bifunctional lycopene cyclase/phytoene synthase, gene PTRG_07366, UniProt B2WAQ3, EC 5.5.1.19, 2.5.1.32
  all-trans-lycopene = gamma-carotene [RHEA:32219]
  gamma-carotene = all-trans-beta-carotene [RHEA:32239]
  2 (2E,6E,10E)-geranylgeranyl diphosphate => 15-cis-phytoene + 2 diphosphate [RHEA:34475]
  2 (2E,6E,10E)-geranylgeranyl diphosphate => (1R,2R,3R)-prephytoene diphosphate + diphosphate [RHEA:22296]
  (1R,2R,3R)-prephytoene diphosphate => 15-cis-phytoene + diphosphate [RHEA:34479]
  Location: Membrane; Multi-pass membrane protein
  Function: Bifunctional enzyme that catalyzes the reactions from geranylgeranyl diphosphate to phytoene (phytoene synthase) and lycopene to beta-carotene via the intermediate gamma-carotene (lycopene cyclase).
  Evidence for the pathway: by similarity

Pathway: beta-carotene biosynthesis (carotenoid biosynthesis) in Pyrenophora tritici-repentis (strain Pt-1C-BFP) (Wheat tan spot fungus) (Drechslera tritici-repentis).
